Organism: Homo sapiens
Source: miRTarBase
Content: experimentally tested microRNA to target interactions; genes are those of the organism named

Weak evidence from HITS-CLIP, PMID 19536157 (9):
ASB11 ATP9A FAM13A LNX2 SIGLEC14 SPDL1 STX1B TMEM218 TXNDC17

Weak evidence from HITS-CLIP, PMID 21572407 (1):
PPP1R3D

Weak evidence from HITS-CLIP, PMID 23313552 (6):
- CNEP1R1 (CTD nuclear envelope phosphatase 1 regulatory subunit 1)
- KMT2A (lysine methyltransferase 2A)
- RDH13 (retinol dehydrogenase 13)
- RIMOC1 (RAB7A interacting MON1-CCZ1 complex subunit 1)
- SPTY2D1 (SPT2 chromatin protein domain containing 1)
- UBL3 (ubiquitin like 3)

Weak evidence from HITS-CLIP, PMID 23824327 (12):
ULK2, ARIH1, MYLIP, ADD1, HIC2, PDF, POFUT4, ZBTB38, GAPVD1, AMPD3, TMEM79, ZNF550

Weak evidence from HITS-CLIP, PMID 24906430 (1):
SATB1

Weak evidence from HITS-CLIP, PMID 27418678 (1):
ZYG11B

Weak evidence from PAR-CLIP, PMID 20371350 (14):
- ARL6IP1 (ARL6 interacting reticulophagy regulator 1)
- CBY1 (chibby 1, beta catenin antagonist)
- DHRS13 (dehydrogenase/reductase 13)
- EIF4A2 (eukaryotic translation initiation factor 4A2)
- FLVCR1 (FLVCR choline and heme transporter 1)
- GPATCH8 (G-patch domain containing 8)
- HNRNPDL (heterogeneous nuclear ribonucleoprotein D like)
- MATR3 (matrin 3)
- NRARP (NOTCH regulated ankyrin repeat protein)
- SESN3 (sestrin 3)
- TFAP2A (transcription factor AP-2 alpha)
- UBE2V2 (ubiquitin conjugating enzyme E2 V2)
- ZNF711 (ZFX family zinc finger ZNF711)
- ZNF780A (zinc finger protein 780A)

Weak evidence from PAR-CLIP, PMID 21572407 (13):
BACH1, CSDE1, FUT4, GDAP2, GGA3, HMGA2, LIN7C, MED10, MRFAP1, NUCKS1, RREB1, UBE2H, ZNF367

Weak evidence from PAR-CLIP, PMID 22012620 (9):
CASP16P, FAM3C, GMDS, KLHL15, MRPL36, NOM1, PSPC1, PTPN14, SAR1B

Weak evidence from PAR-CLIP, PMID 22100165 (1):
- EML6 (EMAP like 6)

Weak evidence from PAR-CLIP, PMID 22291592 (2):
GBP4, MAF

Weak evidence from PAR-CLIP, PMID 23446348 (9):
- ARID1B (AT-rich interaction domain 1B)
- GPCPD1 (glycerophosphocholine phosphodiesterase 1)
- KMO (kynurenine 3-monooxygenase)
- MAP3K21 (mitogen-activated protein kinase kinase kinase 21)
- MORF4L1 (mortality factor 4 like 1)
- SEPTIN2 (septin 2)
- SHC4 (SHC adaptor protein 4)
- TMEM167A (transmembrane protein 167A)
- ZNF703 (zinc finger protein 703)

Weak evidence from PAR-CLIP, PMID 23592263 (6):
- FNDC3A (fibronectin type III domain containing 3A)
- ITCH (itchy E3 ubiquitin protein ligase)
- NAA50 (N-alpha-acetyltransferase 50, NatE catalytic subunit)
- NDUFB5 (NADH:ubiquinone oxidoreductase subunit B5)
- PLXND1 (plexin D1)
- PTP4A1 (protein tyrosine phosphatase 4A1)

Weak evidence from PAR-CLIP, PMID 24398324 (6):
PLCG1, RNF6, SECISBP2L, CCNL1, CREBBP, NRAS

Weak evidence from PAR-CLIP, PMID 26701625 (1):
EREG

Weak evidence from PAR-CLIP, PMID 27292025 (2):
FAM227A AMD1

microRNA: hsa-miR-3143
